# Alpha-thrombin complex

Organism: Homo sapiens
Source: CORUM
Cell line: blood plasma
Purification: ion exchange chromatography
Reference: PMID 16908

Alpha-thrombin is a trypsin-like serine protease present in blood and central to the bioregulation of thrombosis and hemostasis. Thrombin converts fibrinogen into clottable fibrin, potently stimulates platelet aggregation, activates several coagulation factors, serves as a potent mitogen for diverse cell types, and even modulates brain function (PMID: 8367461).

Subunits (1):
- F2 (coagulation factor II, thrombin): Prothrombin

Functions: extracellular space; proteolysis; blood coagulation; response to wounding
Drugs: Using anticoagulation experiments (international normalized ratio; INR) with human plasma, it was shown that argatroban, bivalirudin and lepirudin (a recombinant hirudin) inhibit the activity of the alpha-thrombin complex (PMID: 15080313). Argatroban had the most effect on INRs, while lepirudin had the least effect. Using clotting assays such as thrombin clotting time (TT) and ecarin clotting time (ECT) in human plasma, it was shown that dabigatran etexilate inhibits the activity of the alpha-thrombin complex (PMID: 18399711). Using clotting assays such as thrombin clotting time (TT) and prothrombin time (PT) in human plasma, it was shown that ximelagatran (melagatran) inhibits the activity of the alpha-thrombin complex (PMID: 11228340). Using X-ray christallography experiments, it was shown that recombinant hirudins (desirudin) inhibit the activity of the alpha-thrombin complex (PMID: 2374926).
